SNORA11D (Homo sapiens): relations recorded in Comparative Toxicogenomics Database

SNORA11D is affected by valproic acid [PMID 29154799].